Enzyme: N-formylmethionyl-peptidase
EC 3.4.19.7
Class: Hydrolases > Acting on peptide bonds (peptidases) > Omega peptidases
Also called: (fMet)-releasing enzyme; formylmethionine aminopeptidase

Reaction:
Release of an N-terminal, formyl-methionyl residue from a polypeptide

Comment:
Highly specific for N-formylmethionyl peptides. Will not cleave methionyl peptides or N-formyl derivatives of amino acids other than methionine. Isolated from rat liver. Inhibited by heavy metals and activated by Cl-

History:
EC 3.4.19.7 created 1992

References:
Suda H et al. Purification and properties of N-formylmethionine aminopeptidase from rat liver. Biochim Biophys Acta 616:60-7 (1980) PMID:7437450
